Candidate Homo sapiens genes, from OCR of the figure and alias matching: MTOR, RPTOR, WNT1, WNT2, WNT2B, WNT3, WNT3A, WNT4, WNT6, WNT7A, WNT7B, WNT8A, WNT8B, WNT9A, WNT9B, WNT10A, WNT10B, WNT11, WNT16, WNT5A, WNT5B, RPSA, LRP1, PTPRA, MVP, FZD1, FZD10, FZD2, FZD3, FZD4, FZD5, FZD6, FZD7, FZD8, FZD9, CTNNB1, CSNK1A1, AXIN1, AXIN2, APC, PROC, HNF4A, PSMB6, YY1, DLL1, NOTCH1, NOTCH2, NOTCH3, NOTCH4

Caption: Magnesium ions promote relevant cell proliferation and osteogenic differentiation through activation of PI3K/AKT, Wnt, and Notch signalling pathway. Created with Biorender.com. Abbreviations: Akt: Protein kinase B; APC: Adenomatous polyposis coli; Axin: Axis inhibitor; CKIα: Casein kinase Iα; GSK-3β: Glycogen synthase kinase-3β; LEF: T-cell factor/lymphoid enhancer factor; LRP: Lipoprotein receptor related protein; mTORC1: Mammalian target of rapamycin complex 1; NICD: Notch intracellular domain; PI3K: Phosphatidylinositol 3 kinase; Rheb: Ras homolog enriched in brain; TCF: T-cell factor; TF: Transcription factor; TSC1/2: Tuberous sclerosis complex 1/2
Paper: Research progress on the role and mechanism of magnesium-containing materials in bone repair. Yuanchao Zhu, et al. Biomater Transl. 2025;6(2). PMC12237806, F3
Pathway figure: Research progress on the role and mechanism of magnesium-containing materials in bone repair
